Platydesmine (cpd16525) in ModelSEED biochemistry

formula C15H17NO3, charge 0, mass 259.0; SMILES COc1c2c(nc3ccccc13)O[C@@H](C(C)(C)O)C2; InChIKey OYGWMFMSZPRSPD-GFCCVEGCSA-N

KEGG C16721

Formed in:
- 4-Hydroxy-2-quinolone <=> Platydesmine (rxn12119)
- Dictamnine => Platydesmine (rxn12120)